MNXR114044: (2E,6E)-farnesyl-diphosphate diphosphate-lyase (alpha-longipinene-forming)

Reaction: alpha-Longipinene (MNXM1105779) + diphosphate (MNXM11) = (2E,6E)-farnesyl diphosphate (MNXM1363833)
Mass and charge balanced.
EC numbers: 4.2.3.80 (alpha-longipinene synthase)

The same reaction in each source database:
- KEGG R10726 ((2E,6E)-farnesyl-diphosphate diphosphate-lyase (alpha-longipinene-forming)): trans,trans-Farnesyl diphosphate <=> alpha-Longipinene + Diphosphate
- MetaCyc RXN-8572: (2E,6E)-farnesyl diphosphate => alpha-longipinene + diphosphate
- Rhea 31439: (2E,6E)-farnesyl diphosphate = alpha-longipinene + diphosphate
- ModelSEED rxn25009 ((2E,6E)-farnesyl-diphosphate diphosphate-lyase (alpha-longipinene-forming); RXN-8572.c; alpha-longipinene synthase): Farnesyldiphosphate = PPi + H+ + alpha-longipinene
- ModelSEED rxn40460 ((2E,6E)-farnesyl-diphosphate diphosphate-lyase (alpha-longipinene-forming)): Farnesyldiphosphate = PPi + H+ + alpha-Longipinene
